Heme O biosynthesis in Rickettsia felis (strain ATCC VR-1525 / URRWXCal2) (Rickettsia azadi)

Class: Porphyrin-containing compound metabolism

Sub-pathway: heme O from protoheme
Step 1 of 1: Protoheme IX farnesyltransferase, gene ctaB (RF_0550), UniProt Q4UM22, EC 2.5.1.141
  heme b + (2E,6E)-farnesyl diphosphate + H2O = Fe(II)-heme o + diphosphate [RHEA:28070]
  Location: Cell inner membrane; Multi-pass membrane protein
  Evidence for the pathway: by sequence model
